Caption: A schematic representation of the contributory role of the PI3K/Akt/mTOR in AD pathogenesis. Activation of TLR4 on microglia cells recruits the PI3K/Akt signaling axis to increase the nuclear translocation of NF-κB, which can enhance the expression level of genes encoding inflammatory mediators. Notably, excessive secretion of these molecules would eventually cause neuronal damages and interrupt synaptic plasticity. Furthermore, mitochondrial dysfunction in microglia cells results in ROS and iNOS expressions which synergistically re-activate NF-κB to boost inflammatory responses that result in neurodegeneration, neuronal damage, and neuron cell death. In neurons, on the other hand, Aβ oligomers attenuate the PI3K/Akt/mTOR signaling significantly. As a result, the intracellular level of SOD is reduced to the degree that it fails to neutralize ROS in neurons. It is well established that the excessive production of ROS can propagate signaling within neural cells to increase the production of Aβ plaques. For instance, ROS can increase the production of inflammatory cytokines and mediators in the neural cells via integrating with the ERK and MAPK signaling axes. ROS-mediated stimulation of NF-κB signaling pathway can also increase the expression of BACE1, an enzyme that is involved in the production of Aβ oligomers. Additionally, ROS engages with the activated GSK-3β and impairs the balance between pro- and anti-apoptotic-related proteins in favor of apoptotic death. Apart from the indicated mechanisms, when the production of Aβ exceeds more vigorously in the advanced stages of the disease, the activation of autophagy is not effective anymore; autophagosomes begin to accumulate and they themselves induce neuronal damage
Paper: The PI3K/Akt signaling axis in Alzheimer’s disease: a valuable target to stimulate or suppress?. Elham Razani, et al. Cell Stress Chaperones. 2021 Nov;26(6):871-887. PMC8578535, F4
Pathway figure: PI3K/Akt signaling axis in Alzheimer’s disease: a valuable target to stimulate or suppress?
